Relations of Homo sapiens KDM6B in HumanCyc, through Pathway Commons
Pathway Commons derived these pairs by rule from the database's reactions. Any PMIDs belong to those reactions, and may not test the pair.

KDM6B catalyses a step that follows the step catalysed by ABAT [PMID 27337104]; CARM1 [PMID 17218272, 27337104]; D2HGDH [PMID 15070399, 27337104]; GOT1 [PMID 7460273, 27337104, 27827456]; GOT1L1 [PMID 27337104]; GPT [PMID 1931970, 27337104]; GPT2 [PMID 11863375, 27337104]; IDH1 [PMID 15173171, 27337104]; IDH2 [PMID 11969, 27337104]; L2HGDH [PMID 27337104]; PRMT1 [PMID 9545638, 27337104]; PRMT2 [PMID 19405910, 27337104]; PRMT3 [PMID 17439947, 27337104]; PRMT6 [PMID 11724789, 27337104]; PRMT8 [PMID 17925405, 27337104]; PSAT1 [PMID 12633500, 27337104].
KDM6B catalyses a step that precedes the step catalysed by ART1 [PMID 27337104]; ART3 [PMID 27337104]; ART4 [PMID 27337104]; ART5 [PMID 27337104]; CARM1 [PMID 17218272, 27337104]; KDM8 [PMID 27337104]; PADI1 [PMID 12416996, 27337104]; PADI2 [PMID 12392711, 27337104]; PADI3 [PMID 11069618, 27337104]; PADI4 [PMID 10488123, 27337104]; PADI6 [PMID 12654293, 15087120, 27337104]; PRMT1 [PMID 9545638, 27337104]; PRMT2 [PMID 19405910, 27337104]; PRMT3 [PMID 17439947, 27337104]; PRMT5 [PMID 11152681, 27337104]; PRMT6 [PMID 11724789, 27337104]; PRMT7 [PMID 15044439, 27337104]; PRMT8 [PMID 17925405, 27337104]; PRMT9 [PMID 25737013, 27337104]; SIRT6 [PMID 27337104].
KDM6B controls consumption of 2-oxoglutarate(2-) [PMID 17500065, 17713478, 17761849, 17825402, 17851529, 18003914 and 8 more].
KDM6B controls production of formaldehyde [PMID 17500065, 17713478, 17761849, 17825402, 17851529, 18003914 and 6 more]; succinate(2-) [PMID 17500065, 17713478, 17761849, 17825402, 17851529, 18003914 and 8 more].